Organism: Alcanivorax borkumensis SK2
Source: RegPrecise 3
Regulator type: Transcription factor
Regulation mode: repressor
Size: 2 genes in 1 operons
Method: comparative genomics reconstruction; positions are relative to the first gene's start codon

Regulated operons:
- nrdA-nrdB. Sites: ACACTATATCTAGTGT at -442 (score 5.5); CCCCAACATGTTGGGT at -297 (score 4.7); ACACAACATCTTGTGG at -164 (score 5.1). Genes: nrdA (ABO_0711): Ribonucleotide reductase of class Ia (aerobic), alpha subunit (EC 1.17.4.1); nrdB (ABO_0710): Ribonucleotide reductase of class Ia (aerobic), beta subunit (EC 1.17.4.1).

Regulon: NrdR regulon
Biological process: Deoxyribonucleotide biosynthesis
Effector: Deoxyribonucleotides
Regulator family: NrdR
Regulator locus tag: ABO_2175
Regulog: NrdR - Oceanospirillales/Alteromonadales
